Pathway figure: Motivational learning biases are differentially modulated by genetic determinants of striatal and prefrontal dopamine function
Paper: Motivational learning biases are differentially modulated by genetic determinants of striatal and prefrontal dopamine function. Anni Richter, et al. J Neural Transm (Vienna). 2021;128(11):1705-1720. PMC8536632, F4

Caption: A model of genetically driven contributions to the coupling of action and valence during learning. DA neurons signal positive reward prediction errors by phasic bursts and negative prediction errors by dips below baseline firing rate. While the first reinforces the direct pathway via activation of D1 receptors and thereby facilitates the future generation of go choices, the second reinforces the indirect pathway via reduced activation of D2 receptors and thus facilitates the future generation of no-go choices in comparable situations. A1 carriers would be assumed to have reduced D2 receptor-binding capacity decreasing autoinhibition of dopaminergic signaling after negative prediction errors in the indirect pathway and a shift to a more action-oriented behavioral pattern mediated by the direct pathway. COMT Val108/158Met Met carriers would be assumed to have higher frontal DA availability facilitating working memory and attentional processes. Moreover, indirect downstream effects on striatal DA regulation may add on improving performance under Pavlovian conflict in Met compared to Val homozygotes. The MNI template brain from MRIcroGL (“mni152”) was used in this illustration.Figure adapted from Richter et al. ()
